Pathway figure: Macrophage polarization pathways
Paper: Exploring the Complexity of Cutaneous Squamous CellCarcinoma Microenvironment: Focus on Immune Cell Roles by Novel 3D In Vitro Models. Marika Quadri, et al. Life (Basel). 2025 Aug;15(8). PMC12387813, F2
Candidate Homo sapiens genes, from OCR of the figure and alias matching: TNF, ARG1, CD163

Caption: Macrophage polarization pathways. M0 macrophages can differentiate into classically activated M1 macrophages upon stimulation with IFN-γ and lipopolysaccharide (LPS), leading to the production of pro-inflammatory cytokines (IL-1β, IL-6, TNF-α, IL-12). Alternatively activated macrophages (M2) are subdivided into M2a (induced by IL-4/IL-13), M2b (induced by immune complexes + LPS or IL-1R activation), M2c (stimulated by IL-10), and M2d or tumor-associated macrophages (TAMs, induced via TLRs). Each M2 subtype exhibits distinct cytokine profiles and expression markers (marked in red), contributing to tissue repair, immunoregulation, or tumor progression. Arrows indicate the cytokines or signals responsible for each polarization pathway (modified from Gao et al., 2020 [44])
